Mtss2 (MGI:MGI:3039591)
Organism: Mus musculus
Type: Gene Ontology causal activity model

Annotated activities:
- Mtss2 has actin monomer binding [direct assay: PMID 18413296]
- Mtss2 acts causally upstream of or within membrane organization [direct assay: PMID 18413296]
- Mtss2 acts causally upstream of or within lamellipodium organization [mutant phenotype: PMID 18413296]
- Mtss2 has phosphatidylinositol-4,5-bisphosphate binding [direct assay: PMID 18413296]
- Mtss2 has small GTPase binding [direct assay: PMID 18413296]
Other statements:
- Mtss2 (located in cortical actin cytoskeleton) [direct assay: PMID 18413296]
- Mtss2 (located in lamellipodium) [direct assay: PMID 18413296]
- Mtss2 (located in plasma membrane) [direct assay: PMID 18413296]
- Mtss2 (located in ruffle) [direct assay: PMID 18413296]